NNMT (Homo sapiens): relations recorded in Recon X
Pathway Commons derived these pairs by rule from the database's reactions. Any PMIDs belong to those reactions, and may not test the pair.

NNMT catalyses a step that follows the step catalysed by CYP27A1 [PMID 2403362, 8182091]; GAMT [PMID 2001229, 8182091]; MAT1A [PMID 1711890, 2339986, 8182091, 8575745, 9175157, 10514445 and 5 more]; MAT2A [PMID 8182091, 8575745, 9175157, 10514445, 10644686, 12163696 and 3 more]; MAT2B [PMID 8182091, 8575745, 9175157, 10514445, 10644686, 12163696 and 3 more]; PNP [PMID 8182091, 9030766, 14704851].
NNMT catalyses a step that precedes the step catalysed by AHCY [PMID 1711890, 2596825, 7305945, 8182091, 8575745, 9586999 and 6 more]; CYP27A1 [PMID 2403362, 8182091]; GAMT [PMID 2001229, 8182091].
NNMT controls consumption of S-adenosyl-L-methionine [PMID 8182091]; nicotinamide [PMID 1711890, 8182091, 8575745, 17641676, 24717514].
NNMT controls production of 1-methylnicotinamide [PMID 1711890, 8182091, 8575745, 17641676, 24717514]; S-adenosyl-L-homocysteine [PMID 8182091].